Kinetic measurements of one enzymatic reaction
Homo sapiens: kynurenine---oxoglutarate transaminase (EC 2.6.1.7), AADAT (Q8N5Z0). Source: Substrate specificity and structure of human aminoadipate aminotransferase/kynurenine aminotransferase II (PMID 18620547).
  - forward direction; cofactor Pyridoxal phosphate; rate law Michaelis-Menten; recombinant; pH 7.4, 37 °C; Km(L-Phenylalanine) 0.0052 ± 0.0017 M, concentration(L-Phenylalanine) 0.00047 to 0.03 M, concentration(unknown compound) 0.04 mg/ml, concentration(Glyoxylate) 0.03 M, concentration(Pyridoxal phosphate) 4e-05 M, kcat/Km(L-Phenylalanine) 1057 M^-1 s^-1, kcat 5.452 ± 0.77 s^-1
Rattus norvegicus: glutamine---pyruvate transaminase (EC 2.6.1.15). Source: The glutamine transaminase-omega-amidase system in rat and human brain (PMID 894284).
  - forward direction; tissue liver; rate law Michaelis-Menten; pH 9, 37 °C; concentration(Glyoxylate) 0 to 0.02 M, Km(Glyoxylate) 0.0016 M, concentration(L-Phenylalanine) 0.01 M, Vmax 1.944e-07 mol s^-1 g^-1

Reaction: L-Phenylalanine + Glyoxylate <-> Glycine + Phenylpyruvate (SABIO-RK)
MetaNetX Reaction: MNXR144335